An enzyme

Reaction
- agaritine + acceptor = 4-hydroxymethylphenylhydrazine + gamma-L-glutamyl-acceptor

Reactions in KEGG
- Agaritine + Acceptor <=> 4-Hydroxymethylphenylhydrazine + gamma-L-Glutamyl-acceptor (R03609)

Substrates
- agaritine; acceptor

Products
- 4-hydroxymethylphenylhydrazine; gamma-L-glutamyl-acceptor

This enzyme is agaritine gamma-glutamyltransferase.
EC 2.3.2.9
Class: Transferases > Acyltransferases > Aminoacyltransferases
Systematic name: (gamma-L-glutamyl)-N1-(4-hydroxymethylphenyl)hydrazine:acceptor gamma-glutamyltransferase
Also called: (gamma-L-glutamyl)-N1-(4-hydroxymethylphenyl)hydrazine:(acceptor) gamma-glutamyltransferase; (gamma-L-glutamyl)-1-N-(4-hydroxymethylphenyl)hydrazine:(acceptor) gamma-glutamyltransferase; (gamma-L-glutamyl)-1-N-(4-hydroxymethylphenyl)hydrazine:acceptor gamma-glutamyltransferase

Comment
- 4-Hydroxyaniline, cyclohexylamine, 1-naphthylhydrazine and similar compounds can act as acceptors; the enzyme also catalyses the hydrolysis of agaritine.

History
- EC 2.3.2.9 created 1972

References
- GIGLIOTTI HJ and LEVENBERG B. STUDIES ON THE GAMMA-GLUTAMYLTRANSFERASE OF AGARICUS BISPORUS. J Biol Chem 239:2274-84 (1964) PMID:14209959
